PRDM1 (PR/SET domain 1)
Homo sapiens, TRRUST v2

Content: regulatory links found by sentence-based text mining and checked by hand

Repressed targets (4):
- CIITA (class II major histocompatibility complex transactivator): PMID 16765445, 16982896, 17300840
- GCSAM (germinal center associated signaling and motility): PMID 21722313
- LMO2 (LIM domain only 2): PMID 21722313
- MYC (MYC proto-oncogene, bHLH transcription factor): PMID 10713181, 12032779

Targets, direction not stated (2):
- MKI67 (marker of proliferation Ki-67): PMID 20530581
- PCNA (proliferating cell nuclear antigen): PMID 20530581
